BCR (Homo sapiens): relations recorded in Comparative Toxicogenomics Database
Pathway Commons computed the links between genes from records about chemicals. Many just mean that two genes share a chemical or a treatment in the cited papers.

BCR catalyses a step that precedes the step catalysed by FCER1A [PMID 16849647, 17125826]; HDC [PMID 11834241, 16849647]; SLC22A3 [PMID 16849647, 20562519, 20858707]; SLC29A4 [PMID 16849647, 20858707]; TAC1 [PMID 1707400, 9291295, 16849647]; UCP2 [PMID 16849647, 19846869].
BCR changes the state of CRKL [PMID 19366808]; CSF2 [PMID 9606035, 10051702, 16849647]; CXCL8 [PMID 9609743, 10051702, 16849647, 29452068]; HRH1 [PMID 2419744, 16849647, 32061592]; HRH2 [PMID 8875466, 9681472, 16143415, 16849647, 19215234]; HRH3 [PMID 12706455, 16849647]; HRH4 [PMID 11181941, 16849647]; IL12A [PMID 11752121, 12364868, 16849647]; IL12B [PMID 11752121, 12364868, 16849647]; IL6 [PMID 16849647, 29452068]; MMP1 [PMID 16849647, 17656145]; MUC5AC [PMID 16849647, 29452068]; RELA [PMID 9609743, 16849647]; SLC18A2 [PMID 7912402, 16849647].
BCR controls expression of HDC.
BCR controls production of histamine [PMID 16849647].
BCR has its state changed by ABCC1 [PMID 12018890, 23052202, 24129092]; AQP7 [PMID 11972053, 32406909]; AQP9 [PMID 11972053, 15336539, 16968895, 19100828, 19341753, 23563754 and 3 more]; AS3MT [PMID 28537708, 32406909]; ATG7 [PMID 22898604]; BECN1 [PMID 22898604]; CSF3 [PMID 22940758, 24129092]; CTSB; CTSL [PMID 23968587, 32406909]; GSTO1 [PMID 16930657, 32406909]; PNP [PMID 12928150, 19248796, 32406909]; SLC2A1 [PMID 17064664, 24129092]; SLCO1B1 [PMID 16479312, 32406909]; SQSTM1 [PMID 22898604].
BCR is affected by 17beta-estradiol [PMID 22574217, 23019147]; 2,3,7,8-tetrachlorodibenzodioxine [PMID 11007951, 34747641]; 2-palmitoylglycerol [PMID 37199045]; Arsenic Trioxide [PMID 14633726, 20458559, 22330069, 22521957, 22898604, 24129092]; CGP 52608 [PMID 28238834]; Dasatinib [PMID 17020995, 19100678, 19878872, 20222756]; FR900359 [PMID 37730182]; Flavonoids analog [PMID 15465739]; LY294002 [PMID 16849647]; N(alpha)-methyl-L-tryptophan [PMID 31054353]; Nor-9-carboxy-delta9-THC [PMID 30521419]; Resveratrol [PMID 22397755]; Zinc deficiency [PMID 18593933]; aflatoxin B1 [PMID 28458013]; all-trans-retinoic acid [PMID 33167477]; arsenite(3-) [PMID 32406909]; benzo[a]pyrene [PMID 19770486, 26238291, 27901495]; benzo[a]pyrene diol epoxide I [PMID 26238291]; bisphenol A [PMID 31610501]; bortezomib [PMID 20977926]; caffeine [PMID 35688186]; chlorpyrifos [PMID 16790487]; clothianidin [PMID 31626844]; cobalt dichloride [PMID 19320972]; copper(II) sulfate [PMID 19549813].
BCR is affected by coumarin [PMID 35688186]; cyfluthrin [PMID 16790487]; dicrotophos [PMID 28302478]; folic acid [PMID 21867686]; gallic acid [PMID 22245431]; imatinib methanesulfonate [PMID 12446442, 15329907, 15604220, 16849647, 19366808, 19878872 and 3 more]; irinotecan [PMID 18927307]; nilotinib [PMID 16849647, 19878872]; polyphenol [PMID 15465739]; ponatinib [PMID 19878872]; purmorphamine [PMID 22397755]; quercetin [PMID 14715546]; sorafenib [PMID 19366808]; theophylline [PMID 16083514]; trichostatin A [PMID 24935251]; valproic acid [PMID 23179753, 27188386]; vorinostat [PMID 12446442, 17020995, 18829489].
BCR is in a complex with ABL1; G3BP1; RORA.